A compound

## Properties
* Formula: C7H9NO
* Exact mass: 123.0684
* Mol weight: 123.15

Name of this compound: ortho-Anisidine
KEGG compound C19191
Also called: o-Anisidine

## Cross-references
* CAS: 90-04-0
* PubChem: 124489863
* ChEBI: 82288
